# sulfadoxine
Type: synthetic organic, approved drug

Targets:
Plasmodium falciparum hydroxymethyldihydropterin pyrophosphokinase-dihydropteroate synthase (pIC50 5.4; plasmodium falciparum dd2; [3H]-hypoxanthine incorporation; PMID 9076734)
Plasmodium falciparum hydroxymethyldihydropterin pyrophosphokinase-dihydropteroate synthase [PPPK-DHPS] (pIC50 7.1; plasmodium falciparum 3d7; [3H]-hypoxanthine incorporation; PMID 9076734)
Plasmodium falciparum hydroxymethyldihydropterin pyrophosphokinase-dihydropteroate synthase (pIC50 8.4; plasmodium falciparum hb3; [3H]-hypoxanthine incorporation; PMID 9076734)
Plasmodium falciparum hydroxymethyldihydropterin pyrophosphokinase-dihydropteroate synthase (pIC50 6.7; plasmodium falciparum k1; [3H]-hypoxanthine incorporation; PMID 9076734)